Reaction: H+ + NADPH + 3-Iodo-L-tyrosine <-> I- + L-Tyrosine + NADP+ (SABIO-RK)

Bos taurus: iodotyrosine deiodinase (EC 1.21.1.1), IYD (A7MBC8). Source: Purification and characterization of a flavoprotein from bovine thyroid with iodotyrosine deiodinase activity (PMID 500717).
  - NADPH + 3-Iodo-L-tyrosine + H+ => NADP+ + I- + L-Tyrosine; tissue thyroid gland; cofactor FAD
Haliscomenobacter hydrossis: iodotyrosine deiodinase (EC 1.21.1.1), IYD (F4KU78). Source: Active Site Binding Is Not Sufficient for Reductive Deiodination by Iodotyrosine Deiodinase (PMID 28157283).
  - 3-Iodo-L-tyrosine + NADPH + H+ => L-Tyrosine + I- + NADP+; cofactor Reduced FMN
Homo sapiens: iodotyrosine deiodinase (EC 1.21.1.1), IYD (Q6PHW0). Source: Iodotyrosine dehalogenase 1 (DEHAL1) is a transmembrane protein involved in the recycling of iodide close to the thyroglobulin iodination site (PMID 15289438).
  - NADPH + H+ + 3-Iodo-L-tyrosine => I- + NADP+ + L-Tyrosine; tissue thyroid gland; rate law Michaelis-Menten; recombinant; concentration(unknown compound) 0.04 mg/ml, concentration(3-Iodo-L-tyrosine) 0 to 1e-05 M, concentration(NADPH) 0.0001 M, Km(3-Iodo-L-tyrosine) 1.35e-06 M, Vmax 5.883e-08 mol s^-1 g^-1
Homo sapiens: iodotyrosine deiodinase (EC 1.21.1.1), IYD (Q6PHW0). Source: Active Site Binding Is Not Sufficient for Reductive Deiodination by Iodotyrosine Deiodinase (PMID 28157283).
  - NADPH + H+ + 3-Iodo-L-tyrosine => I- + L-Tyrosine + NADP+; cofactor Reduced FMN